Reaction: O2 + 2,4-Hexadien-1-ol <-> H2O2 + 2,4-Hexadienal (SABIO-RK)
MetaNetX Reaction: MNXR129582

Pleurotus eryngii: aryl-alcohol oxidase (EC 1.1.3.7).
  2,4-Hexadien-1-ol + O2 => 2,4-Hexadienal + H2O2; rate law Michaelis-Menten; recombinant; pH 6, 24 °C; Km(2,4-Hexadien-1-ol) 9.4e-05 ± 5e-06 M, kcat/Km(2,4-Hexadien-1-ol) 1.271e+06 ± 5.5e+04 M^-1 s^-1, kcat 119 ± 2 s^-1
Also curated for: Pleurotus eryngii EC 1.1.3.7 aryl-alcohol oxidase (PMID 15813702).